RHEA:72535: vanillin + NADP(+) + H2O = vanillate + NADPH + 2 H(+)

Left side:
- vanillin: CHEBI:18346; formula C8H8O3, charge 0; SMILES COc1cc(C=O)ccc1O
- NADP(+) [NADP(3−)]: CHEBI:58349; formula C21H25N7O17P3, charge -3; SMILES NC(=O)c1ccc[n+]([C@@H]2O[C@H](COP(=O)([O-])OP(=O)([O-])OC[C@H]3O[C@@H](n4cnc5c(N)ncnc54)[C@H](OP(=O)([O-])[O-])[C@@H]3O)[C@@H](O)[C@H]2O)c1
- H2O [water]: CHEBI:15377; formula H2O, charge 0; SMILES O
Right side:
- vanillate: CHEBI:16632; formula C8H7O4, charge -1; SMILES COc1cc(C(=O)[O-])ccc1O
- NADPH [NADPH(4−)]: CHEBI:57783; formula C21H26N7O17P3, charge -4; SMILES NC(=O)C1=CN([C@@H]2O[C@H](COP(=O)([O-])OP(=O)([O-])OC[C@H]3O[C@@H](n4cnc5c(N)ncnc54)[C@H](OP(=O)([O-])[O-])[C@@H]3O)[C@@H](O)[C@H]2O)C=CC1
- 2 x H(+) [hydron]: CHEBI:15378; formula H, charge 1; SMILES [H+]
Reaction SMILES (left to right): [H]C(=O)C1=CC(OC)=C(O)C=C1.NC(=O)C1=CC=C[N+]([C@@H]2O[C@H](COP(=O)([O-])OP(=O)([O-])OC[C@H]3O[C@@H](N4C=NC5=C4N=CN=C5N)[C@H](OP(=O)([O-])[O-])[C@@H]3O)[C@@H](O)[C@H]2O)=C1.[H]O[H]>>COC1=CC(C(=O)[O-])=CC=C1O.NC(=O)C1=CN([C@@H]2O[C@H](COP(=O)([O-])OP(=O)([O-])OC[C@H]3O[C@@H](N4C=NC5=C4N=CN=C5N)[C@H](OP(=O)([O-])[O-])[C@@H]3O)[C@@H](O)[C@H]2O)C=CC1.[H+].[H+]
Status: approved, chemically balanced.
Gene Ontology function: GO:0033721 aldehyde dehydrogenase (NADP+) activity
Specific form of: an aldehyde + NADP(+) + H2O = a carboxylate + NADPH + 2 H(+) (RHEA:11888)

Enzymes curated in Swiss-Prot (1 proteins, 1 organisms):
- Corynebacterium glutamicum (strain ATCC 13032 / DSM 20300 / JCM 1318 / BCRC 11384 / CCUG 27702 / LMG 3730 / NBRC 12168 / NCIMB 10025 / NRRL B-2784 / 534): vdh, Vanillin dehydrogenase (Q8NMB0; physiological direction left-to-right; experimental; PMID:25622822)

Literature: PMID:25622822
